C-MYB transcription factor network

Organism: Homo sapiens
Source: NCI-Nature Pathway Interaction Database cmyb_pathway

Steps (the source gives no order; links and order are inferred where one step's product is used by another), forming a cycle whose starting point here is arbitrary:

1. Gene expression
Product: GATA1
Location: nucleus
Positive regulators: GATA1 | Cbp/p300
Negative regulators: Myb/GATA1
Where:
  Myb/GATA1 = complex of GATA1, Myb
  Cbp/p300 = any of p300 (EP300), CBP (CREBBP)
References, PMID: 10644988
Leads to: step 2, step 3, step 48

2. Gene expression
Product: Myb
Location: nucleus
Positive regulators: Myb
Negative regulators: Fog1 (ZFPM1) | GATA1
References, PMID: 1944282, 12673198
Leads to: step 64, step 18, step 19, step 4, step 20, step 21, step 22, step 23, step 24, step 25, step 26, step 27, step 16, step 28, step 29, step 30, step 31, step 32, step 33, step 34, step 6, step 35, step 8, step 36, step 37, step 3, step 10, step 11, step 38, step 39, step 40, step 41, step 13, step 42, step 43, step 44, step 45, step 46, step 47, step 48, step 49, step 50, step 51, step 67, step 52, step 53, step 62, step 54, step 55, step 15, step 56, step 57, step 12, step 58, step 17, step 59, step 68, step 60

3. Complex assembly
Equation: GATA1 + Myb -> Myb/GATA1
Location: nucleus
References, PMID: 10644988
Leads to: step 1

4. Complex assembly
Equation: MYOD/Cbp/p300 + Myb [nucleus] -> MYOD/Cbp/p300/Myb
Where:
  MYOD/Cbp/p300 = complex of Cbp/p300, MYOD (MYOD1)
  MYOD/Cbp/p300/Myb = complex of Myb, Cbp/p300, MYOD (MYOD1)
References, PMID: 16055116
Leads to: step 5

5. Gene expression
Product: MRF4 (MYF6)
Positive regulators: MYOD/Cbp/p300
Negative regulators: MYOD/Cbp/p300/Myb | ATBF1-A (ZFHX3)
References, PMID: 16055116

6. Complex assembly
Equation: LEF1 + PAX5 + Myb -> Myb/PAX5/LEF1
Location: nucleus
Where:
  Myb/PAX5/LEF1 = complex of LEF1, PAX5, Myb
References, PMID: 12244173
Leads to: step 7

7. Gene expression
Product: RAG2
Positive regulators: Myb/PAX5/LEF1 [nucleus]
References, PMID: 12244173, 11781241

8. Complex assembly
Equation: CBP (CREBBP) + Myb -> Myb/Cbp
Location: nucleus
Where:
  Myb/Cbp = complex of CBP (CREBBP), Myb
References, PMID: 8654374, 8598284
Leads to: step 9

9. Gene expression
Product: MIM-1 (LECT2)
Positive regulators: Myb/Cbp [nucleus]
References, PMID: 8654374

10.
Equation: Myb -> Myb {sumoylated lysine at 503, sumoylated lysine at 527}
Location: nucleus
Catalyst: PIAS3
References, PMID: 17077080
Leads to: step 68

11. Complex assembly
Equation: MAF + Myb -> Myb/MAF
Location: nucleus
Where:
  Myb/MAF = complex of Myb, MAF
References, PMID: 9566892
Leads to: step 12

12. Gene expression
Product: APN (ANPEP)
Positive regulators: Myb [nucleus] | ETS1 [nucleus]
Negative regulators: Myb/MAF [nucleus]
References, PMID: 7721782, 9566892

13. Complex assembly
Equation: Myb + HES1 -> HES1/Myb {active}
Location: nucleus
Where:
  HES1/Myb {active} = complex of Myb, HES1
References, PMID: 11287612
Leads to: step 14

14. Gene expression
Product: CD4
Negative regulators: HES1/Myb {active} [nucleus]
References, PMID: 11287612

15. Complex assembly
Equation: SKI/SIN3a/NCoR1/TIF1B + Myb -> SKI/SIN3a/NCoR1/TIF1B/Myb
Location: nucleus
Where:
  SKI/SIN3a/NCoR1/TIF1B = complex of SKI, NCOR1, TIF1B (TRIM28), SIN3a
  SKI/SIN3a/NCoR1/TIF1B/Myb = complex of SKI, NCOR1, TIF1B (TRIM28), Myb, SIN3a
References, PMID: 14761981
Leads to: step 16

16. Gene expression
Product: MYC
Positive regulators: Myb [nucleus]
Negative regulators: SKI/SIN3a/NCoR1/TIF1B/Myb [nucleus]
References, PMID: 1594249, 14761981, 2233716, 17587615, 1679531

17.
Equation: Myb -> Myb {sumoylated lysine at 527}
Location: nucleus
Catalyst: Ubc9 (UBE2I)
References, PMID: 11779867
Leads to: step 67

18. Complex assembly
Equation: CDK6/Cyclin D1 {active} + Myb [nucleus] -> CDK6/Cyclin D1/Myb [nucleus]
Where:
  CDK6/Cyclin D1 {active} = complex of CDK6, Cyclin D1 (CCND1)
  CDK6/Cyclin D1/Myb = complex of CDK6, Cyclin D1 (CCND1), Myb {inactive}
References, PMID: 15687240

19. Gene expression
Product: COX-2 (PTGS2)
Positive regulators: Myb [nucleus]
References, PMID: 10766162, 15867358

20. Gene expression
Product: GAS41 (YEATS4)
Positive regulators: Myb [nucleus]
References, PMID: 15356292

21. Gene expression
Product: NRAS
Negative regulators: Myb [nucleus]
References, PMID: 9244354

22. Gene expression
Product: CLTA
Positive regulators: Myb [nucleus]
References, PMID: 15608679

23. Gene expression
Product: TCR-delta (TRDC)
Positive regulators: Myb [nucleus]
References, PMID: 8264615

24. Gene expression
Product: CEBPB
Location: nucleus
Positive regulators: CEBP (CEBPB) | Myb
References, PMID: 10542314

25. Gene expression
Product: COPA
Positive regulators: Myb [nucleus]
References, PMID: 15608679

26. Gene expression
Product: GRP78 (HSPA5)
Positive regulators: Myb [nucleus]
References, PMID: 15778089

27. Complex assembly
Equation: CYP-40 (PPID) + Myb [nucleus] -> Myb/CYP-40
Where:
  Myb/CYP-40 = complex of CYP-40 (PPID), Myb {inactive}
References, PMID: 9659917

28. Gene expression
Product: Cyclin A1 (CCNA1)
Positive regulators: Myb [nucleus]
References, PMID: 10590070

29. Gene expression
Product: Caspase 6 (CASP6)
Positive regulators: Myb [nucleus]
References, PMID: 15608679

30. Gene expression
Product: GSTM1
Positive regulators: Myb [nucleus]
References, PMID: 14576818

31. Gene expression
Product: SLC25A3
Positive regulators: Myb [nucleus]
References, PMID: 15608679

32. Gene expression
Product: KIT
Location: integral to membrane
Positive regulators: ETS2 | Myb [nucleus]
References, PMID: 9490676

33. Gene expression
Product: BCL2
Positive regulators: Myb [nucleus]
References, PMID: 8946914, 15608679, 10523863, 9096387

34. Gene expression
Product: MAT2A
Positive regulators: Myb [nucleus] | SP1 [nucleus]
References, PMID: 11427482, 17587615, 11115410

35. Gene expression
Product: CSF1R
Positive regulators: SPI1 [nucleus] | ETS [nucleus]
Negative regulators: Myb [nucleus]
Where:
  ETS = any of ETS2, ETS1
References, PMID: 7964503

36. Gene expression
Product: RAG2
Positive regulators: the process T-Lymphocyte | Myb [nucleus]
References, PMID: 11094072

37. Gene expression
Product: TOM1
Positive regulators: CEBP [nucleus] | Myb [nucleus]
Where:
  CEBP = any of CEBPB, CEBPA, CEBPD
References, PMID: 9135152, 11792321

38. Gene expression
Product: neutrophil elastase (ELANE)
Positive regulators: Myb [nucleus] | SPI1 [nucleus] | CEBP [nucleus]
References, PMID: 8756629

39. Gene expression
Product: GATA3
Location: nucleus
Positive regulators: Myb
References, PMID: 17641686

40. Gene expression
Product: PTCRA
Positive regulators: Myb [nucleus]
References, PMID: 11581319

41. Gene expression
Product: ADA
Positive regulators: Myb [nucleus]
References, PMID: 17587615, 7565722

42. Gene expression
Product: Calcineurin A alpha (PPP3CA)
Positive regulators: Myb [nucleus]
References, PMID: 15608679

43. Gene expression
Product: hPC2 (CBX4)
Positive regulators: Myb [nucleus]
References, PMID: 15608679

44. Gene expression
Product: MAD1L1
Positive regulators: Myb [nucleus]
References, PMID: 15608679

45. Gene expression
Product: IQGAP1
Positive regulators: Myb [nucleus]
References, PMID: 15608679

46. Gene expression
Product: SCF (KITLG)
Positive regulators: Myb [nucleus]
References, PMID: 11259170

47. Gene expression
Product: MCM4
Positive regulators: Myb [nucleus]
References, PMID: 17822556

48. Gene expression
Product: CA1
Positive regulators: Myb [nucleus] | GATA1 [nucleus]
References, PMID: 16407849

49. Gene expression
Product: HSC70 (HSPA8)
Positive regulators: Myb [nucleus]
References, PMID: 15608679

50. Gene expression
Product: Myeloperoxidase (MPO)
Positive regulators: Myb [nucleus]
References, PMID: 11259163

51. Gene expression
Product: Cyclin B1 (CCNB1)
Positive regulators: Myb [nucleus]
References, PMID: 17242210

52. Gene expression
Product: SLC1A5
Positive regulators: Myb [nucleus]
References, PMID: 15608679

53. Gene expression
Product: ADORA2B
Positive regulators: Myb [nucleus]
References, PMID: 9244356, 17822556

54. Gene expression
Product: cIAP2 (BIRC3)
Positive regulators: Myb [nucleus]
References, PMID: 15608679

55. Gene expression
Product: PMCA1 (ATP2B1)
Negative regulators: Myb [nucleus]
References, PMID: 10722757

56. Gene expression
Product: H2AZ (H2AZ1)
Positive regulators: Myb [nucleus]
References, PMID: 17931383

57. Gene expression
Product: LYZ
Positive regulators: CEBPA [nucleus] | SPI1 [nucleus] | Myb [nucleus]
References, PMID: 17959653

58. Gene expression
Product: TCFEC (TFEC)
Positive regulators: Myb [nucleus]
References, PMID: 15608679

59. Gene expression
Product: COL1A2
Positive regulators: Myb [nucleus]
References, PMID: 17152050, 12424255

60. Gene expression
Product: CD34
Positive regulators: Myb [nucleus]
References, PMID: 7509358

61.
Equation: PIM1 -> PIM1 {active} [nucleus]
Catalyst: RAS family/GDP
Where:
  RAS family/GDP = complex of GTP, RAS family
  RAS family = any of H-RAS isoform 2 (HRAS), K-RAS isoform 2A (KRAS), H-RAS isoform 1 (HRAS), K-RAS isoform 2B (KRAS), N-RAS (NRAS)
References, PMID: 9809063
Leads to: step 62

62. Complex assembly
Equation: p100 (SND1) + PIM1 {active} + Myb -> PIM1/p100/Myb
Location: nucleus
Where:
  PIM1/p100/Myb = complex of PIM1 {active}, Myb, p100 (SND1)
References, PMID: 9809063, 8756344
Leads to: step 66

63.
Equation: NLK -> NLK {phosphorylated residue} [nucleus]
Catalyst: HIPK2
References, PMID: 15082531
Leads to: step 64

64.
Equation: Myb -> Myb {phosphorylated residue}
Location: nucleus
Catalyst: NLK {phosphorylated residue}
References, PMID: 15082531

65. Complex assembly
Equation: CEBP + BRM (SMARCA2) -> BRM/CEBP
Location: nucleus
Where:
  BRM/CEBP = complex of BRM (SMARCA2), CEBP
References, PMID: 10619021
Leads to: step 66, step 67, step 68

66. Gene expression
Product: MIM-1 (LECT2)
Positive regulators: PIM1/p100/Myb [nucleus] | BRM/CEBP [nucleus]
References, PMID: 9809063, 8491193, 10619021, 7684005, 11792321

67. Gene expression
Product: MIM-1 (LECT2)
Positive regulators: Myb [nucleus] | BRM/CEBP [nucleus]
Negative regulators: Myb {sumoylated lysine at 527} [nucleus]
References, PMID: 8491193, 11779867, 10619021, 7684005, 11792321

68. Gene expression
Product: MIM-1 (LECT2)
Positive regulators: Myb [nucleus] | BRM/CEBP [nucleus]
Negative regulators: Myb {sumoylated lysine at 503, sumoylated lysine at 527} [nucleus]
References, PMID: 8491193, 17077080, 10619021, 7684005, 11792321

69.
Equation: TAK1/TAB family {form 2} -> TAK1/TAB family {form 1} [nucleus]
Catalyst: WNT1 [extracellular region]
Where:
  TAK1/TAB family {form 2} = complex of TAK1 (MAP3K7), TAB family
  TAB family = any of TAB2, TAB1
  TAK1/TAB family {form 1} = complex of TAB family, TAK1 (MAP3K7) {active}
References, PMID: 15082531
Leads to: step 70

70.
Equation: HIPK2 -> HIPK2 {phosphorylated residue} [nucleus]
Catalyst: TAK1/TAB family {form 1} [nucleus]
References, PMID: 15082531

71.
Equation: CDK6/Cyclin D1 {active} -> CDK6/Cyclin D1 {inactive}
Catalyst: p21CIP1 (CDKN1A)
Where:
  CDK6/Cyclin D1 {inactive} = complex of CDK6, Cyclin D1 (CCND1)
References, PMID: 15687240

72.
Equation: Myb {active} -> Myb {inactive}
Location: nucleus
Catalyst: ATRA
References, PMID: 11290610

73.
Equation: CDK6/Cyclin D1 {active} -> CDK6/Cyclin D1 {inactive}
Catalyst: p16INK4a (CDKN2A)
References, PMID: 15687240

74. Gene expression
Product: MBN (PRTN3)
Positive regulators: Myb {active} [nucleus] | SPI1 [nucleus] | CEBP [nucleus]
References, PMID: 11290610

75.
Equation: CDK6/Cyclin D1 {active} -> CDK6/Cyclin D1 {inactive}
Catalyst: p27Kip1 (CDKN1B)
References, PMID: 15687240

Genes (87): ADA, ADORA2B, ANPEP, ATP2B1, BCL2, BIRC3, CA1, CASP6, CBX4, CCNA1, CCNB1, CCND1, CD34, CD4, CDK6, CDKN1A, CDKN1B, CDKN2A, CEBPA, CEBPB, CEBPD, CLTA, COL1A2, COPA, CREBBP, CSF1R, ELANE, EP300, ETS1, ETS2, GATA1, GATA3, GSTM1, H2AZ1, HES1, HIPK2, HRAS, HSPA5, HSPA8, IQGAP1, KIT, KITLG, KRAS, LECT2, LEF1, LYZ, MAD1L1, MAF, MAP3K7, MAT2A, MCM4, MPO, MYB, MYC, MYF6, MYOD1, NCOR1, NLK, NRAS, PAX5, PIAS3, PIM1, PPID, PPP3CA, PRTN3, PTCRA, PTGS2, RAG2, SIN3A, SKI, SLC1A5, SLC25A3, SMARCA2, SND1, SP1, SPI1, TAB1, TAB2, TFEC, TOM1, TRDC, TRIM28, UBE2I, WNT1, YEATS4, ZFHX3, ZFPM1